CSA-POLIIa complex

Organism: Homo sapiens

Subunits:
COP9 signalosome complex subunit 2 (COPS2, UniProt P61201). Essential component of the COP9 signalosome complex (CSN), a complex involved in various cellular and developmental processes. The CSN complex is an essential regulator of the ubiquitin (Ubl) conjugation pathway by mediating the deneddylation of the cullin subunits of SCF-type E3 ligase complexes, leading to decrease the Ubl ligase activity of SCF-type complexes such as SCF, CSA or DDB2. The complex is also involved in phosphorylation of p53/TP53, c-jun/JUN, IkappaBalpha/NFKBIA, ITPK1 and IRF8/ICSBP, possibly via its association with CK2 and PKD kinases. CSN-dependent phosphorylation of TP53 and JUN promotes and protects degradation by the Ubl system, respectively. Involved in early stage of neuronal differentiation via its interaction with NIF3L1.
COP9 signalosome complex subunit 3 (COPS3, UniProt Q9UNS2). Component of the COP9 signalosome complex (CSN), a complex involved in various cellular and developmental processes. The CSN complex is an essential regulator of the ubiquitin (Ubl) conjugation pathway by mediating the deneddylation of the cullin subunits of SCF-type E3 ligase complexes, leading to decrease the Ubl ligase activity of SCF-type complexes such as SCF, CSA or DDB2. The complex is also involved in phosphorylation of p53/TP53, c-jun/JUN, IkappaBalpha/NFKBIA, ITPK1 and IRF8/ICSBP, possibly via its association with CK2 and PKD kinases. CSN-dependent phosphorylation of TP53 and JUN promotes and protects degradation by the Ubl system, respectively.
COP9 signalosome complex subunit 4 (COPS4, UniProt Q9BT78). Component of the COP9 signalosome complex (CSN), a complex involved in various cellular and developmental processes. The CSN complex is an essential regulator of the ubiquitin (Ubl) conjugation pathway by mediating the deneddylation of the cullin subunits of SCF-type E3 ligase complexes, leading to decrease the Ubl ligase activity of SCF-type complexes such as SCF, CSA or DDB2. Also involved in the deneddylation of non-cullin subunits such as STON2. The complex is also involved in phosphorylation of p53/TP53, c-jun/JUN, IkappaBalpha/NFKBIA, ITPK1, IRF8/ICSBP and SNAPIN, possibly via its association with CK2 and PKD kinases. CSN-dependent phosphorylation of TP53 and JUN promotes and protects degradation by the Ubl system, respectively.
COP9 signalosome complex subunit 5 (COPS5, UniProt Q92905), EC 3.4.-.-. Probable protease subunit of the COP9 signalosome complex (CSN), a complex involved in various cellular and developmental processes. The CSN complex is an essential regulator of the ubiquitin (Ubl) conjugation pathway by mediating the deneddylation of the cullin subunits of the SCF-type E3 ligase complexes, leading to decrease the Ubl ligase activity of SCF-type complexes such as SCF, CSA or DDB2. The complex is also involved in phosphorylation of p53/TP53, c-jun/JUN, IkappaBalpha/NFKBIA, ITPK1 and IRF8, possibly via its association with CK2 and PKD kinases. CSN-dependent phosphorylation of TP53 and JUN promotes and protects degradation by the Ubl system, respectively. In the complex, it probably acts as the catalytic center that mediates the cleavage of Nedd8 from cullins. It however has no metalloprotease activity by itself and requires the other subunits of the CSN complex. Interacts directly with a large number of proteins that are regulated by the CSN complex, confirming a key role in the complex. Promotes the proteasomal degradation of BRSK2.
COP9 signalosome complex subunit 6 (COPS6, UniProt Q7L5N1). Component of the COP9 signalosome complex (CSN), a complex involved in various cellular and developmental processes. The CSN complex is an essential regulator of the ubiquitin (Ubl) conjugation pathway by mediating the deneddylation of the cullin subunits of SCF-type E3 ligase complexes, leading to decrease the Ubl ligase activity of SCF-type complexes such as SCF, CSA or DDB2. The complex is also involved in phosphorylation of p53/TP53, c-jun/JUN, IkappaBalpha/NFKBIA, ITPK1 and IRF8, possibly via its association with CK2 and PKD kinases. CSN-dependent phosphorylation of TP53 and JUN promotes and protects degradation by the Ubl system, respectively. Has some glucocorticoid receptor-responsive activity. Stabilizes RFWD2/COP1 through reducing RFWD2 auto-ubiquitination and decelerating RFWD2 turnover rate, hence regulates the ubiquitination of RFWD2 targets.
COP9 signalosome complex subunit 8 (COPS8, UniProt Q99627). Component of the COP9 signalosome complex (CSN), a complex involved in various cellular and developmental processes. The CSN complex is an essential regulator of the ubiquitin (Ubl) conjugation pathway by mediating the deneddylation of the cullin subunits of SCF-type E3 ligase complexes, leading to decrease the Ubl ligase activity of SCF-type complexes such as SCF, CSA or DDB2. The complex is also involved in phosphorylation of p53/TP53, c-jun/JUN, IkappaBalpha/NFKBIA, ITPK1 and IRF8/ICSBP, possibly via its association with CK2 and PKD kinases. CSN-dependent phosphorylation of TP53 and JUN promotes and protects degradation by the Ubl system, respectively.
Cullin-4A (CUL4A, UniProt Q13619). Core component of multiple cullin-RING-based E3 ubiquitin-protein ligase complexes which mediate the ubiquitination of target proteins. As a scaffold protein may contribute to catalysis through positioning of the substrate and the ubiquitin-conjugating enzyme. The E3 ubiquitin-protein ligase activity of the complex is dependent on the neddylation of the cullin subunit and is inhibited by the association of the deneddylated cullin subunit with TIP120A/CAND1. The functional specificity of the E3 ubiquitin-protein ligase complex depends on the variable substrate recognition component. DCX(DET1-COP1) directs ubiquitination of JUN. DCX(DDB2) directs ubiquitination of XPC. DCX(DDB2) ubiquitinates histones H3-H4 and is required for efficient histone deposition during replication-coupled (H3.1) and replication-independent (H3.3) nucleosome assembly, probably by facilitating the transfer of H3 from ASF1A/ASF1B to other chaperones involved in histone deposition. DCX(DTL) plays a role in PCNA-dependent polyubiquitination of CDT1 and MDM2-dependent ubiquitination of TP53 in response to radiation-induced DNA damage and during DNA replication. In association with DDB1 and SKP2 probably is involved in ubiquitination of CDKN1B/p27kip. Is involved in ubiquitination of HOXA9. DCX(DTL) directs autoubiquitination of DTL.
DNA damage-binding protein 1 (DDB1, UniProt Q16531). Required for DNA repair. Binds to DDB2 to form the UV- damaged DNA-binding protein complex (the UV-DDB complex). The UV- DDB complex may recognize UV-induced DNA damage and recruit proteins of the nucleotide excision repair pathway (the NER pathway) to initiate DNA repair. The UV-DDB complex preferentially binds to cyclobutane pyrimidine dimers (CPD), 6-4 photoproducts (6-4 PP), apurinic sites and short mismatches. Also appears to function as a component of numerous distinct DCX (DDB1-CUL4-X-box) E3 ubiquitin-protein ligase complexes which mediate the ubiquitination and subsequent proteasomal degradation of target proteins. The functional specificity of the DCX E3 ubiquitin- protein ligase complex is determined by the variable substrate recognition component recruited by DDB1. DCX(DDB2) (also known as DDB1-CUL4-ROC1, CUL4-DDB-ROC1 and CUL4-DDB-RBX1) may ubiquitinate histone H2A, histone H3 and histone H4 at sites of UV-induced DNA damage. The ubiquitination of histones may facilitate their removal from the nucleosome and promote subsequent DNA repair. DCX(DDB2) also ubiquitinates XPC, which may enhance DNA-binding by XPC and promote NER. DCX(DTL) plays a role in PCNA-dependent polyubiquitination of CDT1 and MDM2-dependent ubiquitination of TP53 in response to radiation-induced DNA damage and during DNA replication. DCX(ERCC8) (the CSA complex) plays a role in transcription-coupled repair (TCR). May also play a role in ubiquitination of CDKN1B/p27kip when associated with CUL4 and SKP2
DNA excision repair protein ERCC-8 (ERCC8, UniProt Q13216). Substrate-recognition component of the CSA complex, a DCX (DDB1-CUL4-X-box) E3 ubiquitin-protein ligase complex, involved in transcription-coupled nucleotide excision repair. The CSA complex (DCX(ERCC8) complex) promotes the ubiquitination and subsequent proteasomal degradation of ERCC6 in a UV-dependent manner; ERCC6 degradation is essential for the recovery of RNA synthesis after transcription-coupled repair. It is required for the recruitment of XAB2, HMGN1 and TCEA1/TFIIS to a transcription-coupled repair complex which removes RNA polymerase II-blocking lesions from the transcribed strand of active genes.
COP9 signalosome complex subunit 1 (GPS1, UniProt Q13098). Essential component of the COP9 signalosome complex (CSN), a complex involved in various cellular and developmental processes. The CSN complex is an essential regulator of the ubiquitin (Ubl) conjugation pathway by mediating the deneddylation of the cullin subunits of SCF-type E3 ligase complexes, leading to decrease the Ubl ligase activity of SCF-type complexes such as SCF, CSA or DDB2. The complex is also involved in phosphorylation of p53/TP53, c-jun/JUN, IkappaBalpha/NFKBIA, ITPK1 and IRF8/ICSBP, possibly via its association with CK2 and PKD kinases. CSN-dependent phosphorylation of TP53 and JUN promotes and protects degradation by the Ubl system, respectively. Suppresses G-protein- and mitogen-activated protein kinase-mediated signal transduction.
DNA-directed RNA polymerase II subunit RPB1 (POLR2A, UniProt P24928), EC 2.7.7.6; 2.7.7.48. DNA-dependent RNA polymerase catalyzes the transcription of DNA into RNA using the four ribonucleoside triphosphates as substrates. Largest and catalytic component of RNA polymerase II which synthesizes mRNA precursors and many functional non-coding RNAs. Forms the polymerase active center together with the second largest subunit. Pol II is the central component of the basal RNA polymerase II transcription machinery. It is composed of mobile elements that move relative to each other. RPB1 is part of the core element with the central large cleft, the clamp element that moves to open and close the cleft and the jaws that are thought to grab the incoming DNA template. At the start of transcription, a single stranded DNA template strand of the promoter is positioned within the central active site cleft of Pol II. A bridging helix emanates from RPB1 and crosses the cleft near the catalytic site and is thought to promote translocation of Pol II by acting as a ratchet that moves the RNA-DNA hybrid through the active site by switching from straight to bent conformations at each step of nucleotide addition. During transcription elongation, Pol II moves on the template as the transcript elongates. Elongation is influenced by the phosphorylation status of the C-terminal domain (CTD) of Pol II largest subunit (RPB1), which serves as a platform for assembly of factors that regulate transcription initiation, elongation, termination and mRNA processing. Acts as a RNA-dependent RNA polymerase when associated with small delta antigen of Hepatitis delta virus, acting both as a replicate and transcriptase for the viral RNA circular genome.
E3 ubiquitin-protein ligase RBX1 (RBX1, UniProt P62877), EC 6.3.2.-. E3 ubiquitin ligase component of multiple cullin-RING-based E3 ubiquitin-protein ligase complexes which mediate the ubiquitination and subsequent proteasomal degradation of target proteins, including proteins involved in cell cycle progression, signal transduction, transcription and transcription-coupled nucleotide excision repair. The functional specificity of the E3 ubiquitin-protein ligase complexes depends on the variable substrate recognition components. As a component of the CSA complex promotes the ubiquitination of ERCC6 resulting in proteasomal degradation. Through the RING-type zinc finger, seems to recruit the E2 ubiquitination enzyme, like CDC34, to the complex and brings it into close proximity to the substrate. Probably also stimulates CDC34 autoubiquitination. May be required for histone H3 and histone H4 ubiquitination in response to ultraviolet and for subsequent DNA repair. Promotes the neddylation of CUL1, CUL2, CUL4 and CUL4 via its interaction with UBE2M. Involved in the ubiquitination of KEAP1, ENC1 and KLHL41. In concert with ATF2 and CUL3, promotes degradation of KAT5 thereby attenuating its ability to acetylate and activate ATM.